Relations of Homo sapiens ZNF768 in Comparative Toxicogenomics Database, through Pathway Commons
This database curates links between chemicals and genes. Its gene-to-gene pairs are inferred by rule, often only because both genes are linked to the same chemical, so the cited papers may not show a direct effect.

ZNF768 has its state changed by OGA.
ZNF768 is affected by Selenium [PMID 19244175]; Vitamin E [PMID 19244175]; atrazine [PMID 22378314]; benzo[a]pyrene [PMID 27901495]; bisphenol A [PMID 30903817]; bortezomib [PMID 20977926]; caffeine [PMID 35688186]; copper(II) sulfate [PMID 19549813]; coumarin [PMID 35688186]; doxorubicin [PMID 29803840]; enzyme inhibitor [PMID 23301498]; geraniol [PMID 27683099]; hydralazine [PMID 17183730]; ribonucleotide; silicon dioxide [PMID 23806026]; sunitinib [PMID 31533062]; urethane [PMID 28818685]; valproic acid [PMID 17183730, 23179753, 29154799].